Type: synthetic organic

Targets:
β1-adrenoceptor [ADRB1] (agonist, partial agonist; pEC50 8.0-8.6; human; PMID 23614528, 15716385, 21865315, 41485077)
β1-adrenoceptor [ADRB1] (agonist, partial agonist, selective; pKi 7.0-7.8; human; PMID 10531390, 15655528, 23614528, 21865315, 24250787, 41485077, 36351797)
β1-adrenoceptor [ADRB1] (antagonist, partial agonist; pKi 7.0-7.3; human; PMID 10531390, 15655528, 23614528, 21865315, 24250787, 41485077, 36351797)
β1-adrenoceptor [ADRB1] (antagonist, partial agonist; pA2 7.1-7.2; human; PMID 23614528)
β2-adrenoceptor [ADRB2] (agonist, partial agonist; pEC50 6.2-6.5; human; PMID 23614528, 41485077)
β2-adrenoceptor [ADRB2] (agonist, partial agonist; pKi 5.8-6.1; human; PMID 10531390, 15655528, 23614528, 21865315, 41485077, 36351797)
β3-adrenoceptor [ADRB3] (agonist, partial agonist; pEC50 4.0; human; PMID 23614528)
β3-adrenoceptor [ADRB3] (agonist, partial agonist; pKi 4.5-4.7; human; PMID 15655528, 23614528)

Ligand: xamoterol